EC 4.2.3.64: (+)-epicubenol synthase (BRENDA)
Reaction: (2E,6E)-farnesyl diphosphate + H2O = (+)-epicubenol + diphosphate
Class: Lyases > Carbon-oxygen lyases > Acting on phosphates
Synonyms: gecA, SGR_6065

Protein in Streptomyces griseus: SGR_6065 (B1W477) [Nakano 2012]
Substrates and products in Streptomyces griseus: (2E,6E)-farnesyl diphosphate + H2O -> (+)-epicubenol + diphosphate [Nakano 2012]
KM in Streptomyces griseus: 0.000254 mM for (2E,6E)-farnesyl diphosphate (pH not specified in the publication, temperature not specified in the publication) [Nakano 2012]
kcat in Streptomyces griseus: 0.026 s-1 for (2E,6E)-farnesyl diphosphate (pH not specified in the publication, temperature not specified in the publication) [Nakano 2012]
kcat/KM in Streptomyces griseus: 100 mM-1 s-1 for (2E,6E)-farnesyl diphosphate (pH not specified in the publication, temperature not specified in the publication) [Nakano 2012]
Expression in Streptomyces griseus: (+)-epicubenol production is not controlled by the microbial hormone A-factor that induces morphological differentiation and production of several secondary metabolites in Streptomyces griseus [Nakano 2012]
Cloning in Streptomyces griseus: expression in Escherichia coli [Nakano 2012]
Names used in Streptomyces griseus: gecA [Nakano 2012]; SGR_6065 [Nakano 2012]

Protein in Streptomyces sp.: studied in [Cane 2000, Cane 1993, Cane 1995, Cane 1994]
Reaction and mechanism in Streptomyces sp.: (2E,6E)-farnesyl diphosphate + H2O = (+)-epicubenol + diphosphate (the initial isomerization of farnesyl diphosphate to (3R)-nerolidyl diphosphate takes place with suprafacial stereochemistry. Ionization of (3R)-nerolidyl diphosphate and attack by the 10-11 double bond on the re face of the cisoid allylic cation-diphosphate anion pair generates the cis-germacradienyl cation. A second electrophilic cyclization gives the cadinanyl cation, which upon a 1.2-hydride shift and syn capture of water generates epicubenol) [Cane 1995]
Natural substrates and products in Streptomyces sp.: (2E,6E)-farnesyl diphosphate + H2O -> (+)-epicubenol + diphosphate (specific substrate; product: reaction proceeds via 1,2- and 1,3-hydride shifts. (3R)-nerolidyl diphosphate is an intermediate in the cyclization. The initial isomerization of farnesyl diphosphate to (3R)-nerolidyl diphosphate takes place with suprafacial stereochemistry. Ionization of (3R)-nerolidyl diphosphate and attack by the 10-11 double bond on the re face of the cisoid allylic cation-diphosphate anion pair generates the cis-germacradienyl cation. A second electrophilic cyclization gives the cadinanyl cation, which upon a 1.2-hydride shift and syn capture of water generates epicubenol) [Cane 1995]
Substrates and products in Streptomyces sp.: (2E,6E)-farnesyl diphosphate + H2O -> (+)-epicubenol + diphosphate (product: the hydroxyl oxygen atom derives exclusively from water) [Cane 2000]; (2E,6E)-farnesyl diphosphate + H2O -> (+)-epicubenol + diphosphate (product: reaction proceeds via 1,3-hydride shift. (3R)-nerolidyl diphosphate is an intermediate in the cyclization. Cyclization of [ 13,13,13-2H3]farnesy1 diphosphate with crude epicubenol synthase gives [ 13,13,13-2H3]epicubenol) [Cane 1993]; (2E,6E)-farnesyl diphosphate + H2O -> (+)-epicubenol + diphosphate (product: reaction proceeds via 1,2-hydride shift) [Cane 1994]
Purification in Streptomyces sp.: partial [Cane 2000]

Protein in Streptomyces sp. LL-B7: studied in [Cane 2000, Cane 1993, Cane 1995, Cane 1994]
Natural substrates and products in Streptomyces sp. LL-B7: (2E,6E)-farnesyl diphosphate + H2O -> (+)-epicubenol + diphosphate (specific substrate; product: reaction proceeds via 1,2- and 1,3-hydride shifts. (3R)-nerolidyl diphosphate is an intermediate in the cyclization. The initial isomerization of farnesyl diphosphate to (3R)-nerolidyl diphosphate takes place with suprafacial stereochemistry. Ionization of (3R)-nerolidyl diphosphate and attack by the 10-11 double bond on the re face of the cisoid allylic cation-diphosphate anion pair generates the cis-germacradienyl cation. A second electrophilic cyclization gives the cadinanyl cation, which upon a 1.2-hydride shift and syn capture of water generates epicubenol) [Cane 1995]
Substrates and products in Streptomyces sp. LL-B7: (2E,6E)-farnesyl diphosphate + H2O -> (+)-epicubenol + diphosphate (product: the hydroxyl oxygen atom derives exclusively from water) [Cane 2000]; (2E,6E)-farnesyl diphosphate + H2O -> (+)-epicubenol + diphosphate (product: reaction proceeds via 1,3-hydride shift. (3R)-nerolidyl diphosphate is an intermediate in the cyclization. Cyclization of [ 13,13,13-2H3]farnesy1 diphosphate with crude epicubenol synthase gives [ 13,13,13-2H3]epicubenol) [Cane 1993]; (2E,6E)-farnesyl diphosphate + H2O -> (+)-epicubenol + diphosphate (product: reaction proceeds via 1,2-hydride shift) [Cane 1994]

Protein in Heteroscyphus planus: studied in [Nabeta 1995]; bifunctional (+)-cubenene synthase and (+)-epicubenol synthase [Nabeta 1997]
Substrates and products in Heteroscyphus planus: (2E,6E)-farnesyl diphosphate + H2O specific substrae; products: (+)-epicubenol + diphosphate reaction proceeds via 1,2- and 1,3-hydride shifts [Nabeta 1995]; (2E,6E)-farnesyl diphosphate + H2O -> (+)-epicubenol + diphosphate (specific substrate; product: (+)-cubenene synthase and (+)-epicubenol synthase are dual functions of the same enzyme) [Nabeta 1997]
Specific activity in Heteroscyphus planus: 5433 µmol/min/mg (pH not specified in the publication, temperature not specified in the publication) [Nabeta 1997]

References:
[Cane 2000] Cane, D.E.; Ke, N. Epicubenol synthase. Origin of the oxygen atom of a bacterial sesquiterpene alcohol (2000), Bioorg. Med. Chem. Lett., 10, 105-107.
[Cane 1993] Cane, D.; Tandon, M.; Prabhakaran, P. Epicubenol synthase and the enzymatic cyclization of farnesyl diphosphate (1993), J. Am. Chem. Soc., 115, 8103-8106.
[Cane 1995] Cane, D.; Tandon, M. Epicubenol synthase and the stereochemistry of the enzymatic cyclization of farnesyl and nerolidyl diphosphate (1995), J. Am. Chem. Soc., 117, 5602-5603.
[Nabeta 1995] Nabeta, K.; Kigure, K.; Fujita, M.; Nagoya, T.; Ishikawa, T.; Okuyama, H.; Takasawa, T. Biosynthesis of (+)-cubenene and (+)-epicubenol by cell-free extracts of cultured cells of Heteroscyphus planus and cyclization of [ 2H]farnesyl diphosphates (1995), J. Chem. Soc., 1, 1935-1939.
[Nabeta 1997] Nabeta, K.; Fujita, M.; Komuro, K.; Katayama, K.; Takasawa, T. In vitro biosynthesis of cadinanes by cell-free extracts of cultured cells of Heteroscyphus planus (1997), J. Chem. Soc., 1, 2065-2070.
[Cane 1994] Cane, D.; Tandon, M. Biosynthesis of (+)-epicubenol (1994), Tetrahedron Lett., 35, 5355-5358.
[Nakano 2012] Nakano, C.; Tezuka, T.; Horinouchi, S.; Ohnishi, Y. Identification of the SGR6065 gene product as a sesquiterpene cyclase involved in (+)-epicubenol biosynthesis in Streptomyces griseus (2012), J. Antibiot., 65, 551-558.